MNXR175805: RXN-10682.c

Reaction: N(8),N'(8)-citryl-bis(spermidine) (MNXM12423) + O-[S-(3,4-dihydroxybenzoyl)pantetheine-4'-phosphoryl]serine residue (MNXM6851) = H(+) (MNXM1) + a holo-[AsbD acyl-carrier protein] (MNXM7434) + N(1)-(3,4-dihydroxybenzoyl)-N(8),N'(8)-citryl-bis(spermidine) (MNXM8926)
Mass and charge balanced.
Compounds:
- N(8),N'(8)-citryl-bis(spermidine) (MNXM12423; chebi:149592), C20H45N6O5, charge 3, SMILES [NH3+]CCC[NH2+]CCCCNC(=O)CC(O)(CC(=O)NCCCC[NH2+]CCC[NH3+])C(=O)[O-]
- O-[S-(3,4-dihydroxybenzoyl)pantetheine-4'-phosphoryl]serine residue (MNXM6851; chebi:144963), C21H29N3O11PS*2, charge -1, SMILES [*]N[C@@H](COP(=O)([O-])OCC(C)(C)[C@@H](O)C(=O)NCCC(=O)NCCSC(=O)C1=CC=C(O)C(O)=C1)C([*])=O
- H(+) (MNXM1; mnx:PROTON), H, charge 1, SMILES [H+]
- a holo-[AsbD acyl-carrier protein] (MNXM7434; metacycM:Holo-AsbD-Proteins), C14H25N3O8PS*2, charge -1, SMILES [*]N[C@@H](COP(=O)([O-])OCC(C)(C)[C@@H](O)C(=O)NCCC(=O)NCCS)C([*])=O
- N(1)-(3,4-dihydroxybenzoyl)-N(8),N'(8)-citryl-bis(spermidine) (MNXM8926; chebi:149594), C27H48N6O8, charge 2, SMILES [NH3+]CCC[NH2+]CCCCNC(=O)CC(O)(CC(=O)NCCCC[NH2+]CCCNC(=O)C1=CC=C(O)C(O)=C1)C(=O)[O-]

The same reaction in each source database:
- ModelSEED rxn21040 (RXN-10682.c): 34-DHB-AsbD-Proteins + N8,N'8-citryl-bis(spermidine) = H+ + N1-(3,4-dihydroxybenzoyl)-N8,N'8-citryl-bis(spermidine) + Holo-AsbD-Proteins
